Reaction: (2E)-N-acyl-2-dehydroaromatic amino acid cyclase (oxazolone-forming)
KEGG reaction R13721

## Equation
ATP + (2E)-N-Acyl-2-dehydrotyrosine <=> AMP + Diphosphate + Alkyltyrazolone
